Pathway: AMP biosynthesis via salvage pathway
Organism: Brucella abortus (strain S19)

Class: Purine metabolism

Sub-pathway: AMP from ADP
Step 1 of 1: Adenylate kinase, gene adk (BAbS19_I11500), UniProt B2S658, EC 2.7.4.3
  AMP + ATP = 2 ADP [RHEA:12973]
  Location: Cytoplasm
  Evidence for the pathway: by sequence model

Sub-pathway: AMP from adenine
Step 1 of 1: Adenine phosphoribosyltransferase, gene apt (BAbS19_I14550), UniProt B2S701, EC 2.4.2.7
  AMP + diphosphate = 5-phospho-alpha-D-ribose 1-diphosphate + adenine [RHEA:16609]
  Location: Cytoplasm
  Evidence for the pathway: by sequence model
